Reaction: H(+) + ATP + aldehydo-D-kanosamine = ADP + Kanosamine 6-phosphate
Mass and charge balanced.
Compounds:
- H(+) (MNXM1; mnx:PROTON), H, charge 1, SMILES [H+]
- ATP (MNXM3; chebi:30616), C10H12N5O13P3, charge -4, SMILES NC1=NC=NC2=C1N=CN2[C@@H]1O[C@H](COP(=O)([O-])OP(=O)([O-])OP(=O)([O-])[O-])[C@@H](O)[C@H]1O
- aldehydo-D-kanosamine (MNXM58932; chebi:31747), C6H13NO5, charge 0, SMILES N[C@@H]([C@H](O)[C@H](O)CO)[C@@H](O)C=O
- ADP (MNXM40333; chebi:456216), C10H12N5O10P2, charge -3, SMILES NC1=NC=NC2=C1N=CN2[C@@H]1O[C@H](COP(=O)([O-])OP(=O)([O-])[O-])[C@@H](O)[C@H]1O
- Kanosamine 6-phosphate (MNXM5802; sabiorkM:14247), C6H14NO8P, charge 0, SMILES N[C@@H]1[C@@H](O)[C@H](O)O[C@H](COP(=O)(O)O)[C@H]1O

The same reaction in each source database:
- SABIO-RK: ATP + Kanosamine = ADP + Kanosamine 6-phosphate

Names: kanosamine kinase
EC numbers: 2.7.1.179 (kanosamine kinase)
Source identifiers: SABIO-RK 6163
MetaNetX MNXR173057
